SC-203048
Homo sapiens, Comparative Toxicogenomics Database, MeSH C572332

SC-203048 results in decreased expression of mRNA:
- BCL2, CCND1, FLT3 (PMID 21928377)

SC-203048 results in decreased expression of protein:
- BCL2, CCND1 (PMID 21928377)

SC-203048 results in decreased activity of protein:
- FLT3 (PMID 21928377)

Interactions in context:
- parthenolide promotes the reaction [SC-203048 results in decreased expression of BCL2 mRNA] (PMID 21928377)
- parthenolide promotes the reaction [SC-203048 results in decreased expression of BCL2 protein] (PMID 21928377)
- SC-203048 promotes the reaction [parthenolide results in decreased expression of BCL2 mRNA] (PMID 21928377)
- SC-203048 promotes the reaction [parthenolide results in decreased expression of BCL2 protein] (PMID 21928377)
- parthenolide promotes the reaction [SC-203048 results in decreased expression of CCND1 mRNA] (PMID 21928377)
- parthenolide promotes the reaction [SC-203048 results in decreased expression of CCND1 protein] (PMID 21928377)
- SC-203048 promotes the reaction [parthenolide results in decreased expression of CCND1 mRNA] (PMID 21928377)
- SC-203048 promotes the reaction [parthenolide results in decreased expression of CCND1 protein] (PMID 21928377)
- parthenolide promotes the reaction [SC-203048 results in decreased expression of FLT3 mRNA] (PMID 21928377)
- SC-203048 promotes the reaction [parthenolide affects the localization of NCOR2 protein] (PMID 21928377)
- SC-203048 promotes the reaction [parthenolide affects the localization of RELA protein] (PMID 21928377)
